X
Hepatitis B virus genotype D subtype ayw (isolate France/Tiollais/1979) (HBV-D), UbiBrowser, known E3 ligase substrates

E3 family: Other

Substrates (5):
- PSME4: PMID 32235678
- SMC5: PMID 31167910
- SMC6: PMID 32235678
- STIM1: PMID 32235678
- ZEB2: PMID 32235678
